Compound: [Protein]-3-O-(N-acetyl-D-glucosaminyl)-L-serine
KEGG compound C19802
Also called: [Protein]-3-O-(N-acetyl-beta-D-glucosaminyl)-L-serine

## Properties
* Formula: C12H19N3O8R2

## Reactions
* [Protein]-3-O-(N-acetyl-D-glucosaminyl)-L-serine + H2O <=> [Protein]-L-serine + N-Acetyl-D-glucosamine (R09672, EC 3.2.1.169)
* UDP-N-acetyl-alpha-D-glucosamine + [Protein]-L-serine <=> UDP + [Protein]-3-O-(N-acetyl-D-glucosaminyl)-L-serine (R09676, EC 2.4.1.255)

## Comment
* Generic compound in reaction hierarchy

## Cross-references
* PubChem: 135626269
